# SRF
Organism: Homo sapiens
Identifier: P11831
Protein name: Serum response factor

Regulation collected from pathway and interaction resources:
MAPKAPK2 (MAP kinase-activated protein kinase 2) activates SRF [HPRD, HPRD-phos, PhosphoPoint, PhosphoSite, REACH, SIGNOR, Sparser, Wang, iPTMnet, phosphoELM; PMID 10318869, 10753652, 12171911, 8413226, 11859076, 1547771, 92191991, 21074607, 20626350]
CAMK2A (Calcium/calmodulin-dependent protein kinase type II subunit alpha) activates SRF [HINT, HPRD, HPRD-phos, PhosphoPoint, PhosphoSite, SIGNOR, iPTMnet, phosphoELM; PMID 10318869, 10753652, 8413226, 12171911, 11859076, 12684542]
CSNK2A1 (Casein kinase II subunit alpha) activates SRF [Cui2007, HPRD, HPRD-phos, PhosphoNetworks, PhosphoPoint, PhosphoSite, RLIMS-P, SIGNOR, Wang, iPTMnet, phosphoELM; PMID 1740119, 18669648, 2046671, 1547771, 92191991, 19778940]
MYOCD (Myocardin) activates SRF [BioGRID, HINT, HPRD, SIGNOR, SPIKE; PMID 15014501, 12397177, 17360478, 11439182, 21673106, 17145710]
MRTFA (Myocardin-related transcription factor A) activates SRF [BioGRID, Cui2007, HINT, HPRD, SIGNOR, SPIKE, Wang; PMID 14565952, 12397177, 15610731, 21673106, 17145710]
RPS6KA2 (Ribosomal protein S6 kinase alpha-2) acts on SRF [HPRD, PhosphoPoint, PhosphoSite, Sparser, phosphoELM; PMID 10318869, 10753652, 12171911, 8413226, 32933333]
RPS6KA3 (Ribosomal protein S6 kinase alpha-3) activates SRF [HPRD, NCI-PID, NetworKIN, PhosphoPoint, PhosphoSite, Wang, phosphoELM; PMID 10318869, 10753652, 12171911, 17570479, 8413226]
MRTFB (Myocardin-related transcription factor B) activates SRF [HINT, HPRD, IntAct, SIGNOR, SPIKE; PMID 12397177, 14565952, 21673106, 17145710]
PRKCA (Protein kinase C alpha type) activates (majority of sources) or inhibits SRF [PhosphoNetworks, PhosphoSite, REACH, SIGNOR, Sparser, iPTMnet, phosphoELM; PMID 12809504, 16537394, 19778940, 21777672]
RPS6KA1 (Ribosomal protein S6 kinase alpha-1) activates SRF [HPRD, HPRD-phos, PhosphoPoint, PhosphoSite, Wang, iPTMnet, phosphoELM; PMID 10318869, 10753652, 8413226, 12171911]
PRKCD (Protein kinase C delta type) inhibits SRF [REACH, RLIMS-P, SIGNOR, Sparser, iPTMnet; PMID 15282327, 21777672, 26512955]
PRKDC (DNA-dependent protein kinase catalytic subunit) activates SRF [BioGRID, HINT, HPRD, HPRD-phos, NetworKIN, PhosphoPoint, PhosphoSite, RLIMS-P, SIGNOR, iPTMnet, phosphoELM; PMID 8407951, 35016035, 17570479]
DMPK (Myotonin-protein kinase) activates SRF [PhosphoSite, REACH, SIGNOR, Sparser, iPTMnet, phosphoELM; PMID 12809504, 19778940]
GATA4 (Transcription factor GATA-4) activates SRF [Cui2007, HINT, HPRD, Wang; PMID 11003651, 11158291]
KLF4 (Krueppel-like factor 4) inhibits SRF [SIGNOR; PMID 21673106]
PRKACA (cAMP-dependent protein kinase catalytic subunit alpha) activates SRF [PhosphoSite, SIGNOR, iPTMnet, phosphoELM; PMID 12809504]
PRKG1 (cGMP-dependent protein kinase 1) activates SRF [PhosphoSite, SIGNOR, iPTMnet, phosphoELM; PMID 12809504]
PRRX1 (Paired mesoderm homeobox protein 1) activates SRF [HPRD, SIGNOR; PMID 9334314]
SRC (Proto-oncogene tyrosine-protein kinase Src) acts on SRF [HPRD, PhosphoPoint; PMID 9786846]
SUMO1 (Small ubiquitin-related modifier 1) inhibits SRF [SPIKE; PMID 12788062]
TCF7 (Transcription factor 7) activates SRF [CA1, Cui2007, Wang; PMID 2108863]
Signalling regulators without a cited paper, each inhibits SRF: CAMK4, GK2, HEY2, VAV1 [Wang]
Signalling regulators without a cited paper, each acts on SRF: CDC42BPG, CIT, ROCK1, ROCK2 [PhosphoSite, phosphoELM]; GSK3B [PhosphoSite]; RPS6KA4, RPS6KA6, RSKR [HPRD, PhosphoSite, phosphoELM]; RPS6KA5 [HPRD, PhosphoSite, iPTMnet, phosphoELM]
Signalling regulators without a cited paper, each activates SRF: CDK5, MAPK8, STK16 [PhosphoNetworks, Wang]; EDN1, FGR, MAPK11, MAPK14, NFKB1, SGK1, TGFB1, TNF [Wang]; FZD2 [Cui2007, Wang]
SRF (Serum response factor) induces transcription of SRF [ENCODE-proximal, ExTRI, HOCOMOCO, JASPAR, NTNU.Curated, ReMap, DoRothEA confidence C; PMID 10330138, 10602487, 15531578, 17629633, 8663310, 9218459, 9473329, 9804789]
EGR1 (Early growth response protein 1) induces transcription of SRF [ExTRI, NTNU.Curated, PAZAR, DoRothEA confidence D; PMID 10330138, 10602487]
ETS1 (Protein C-ets-1) induces transcription of SRF [NTNU.Curated, PAZAR, DoRothEA confidence D; PMID 10330138, 10602487]
SP1 (Transcription factor Sp1) induces transcription of SRF [ExTRI, NTNU.Curated; PMID 10330138, 10602487]
ATF6 (Cyclic AMP-dependent transcription factor ATF-6 alpha) induces transcription of SRF [RegNetwork, TRED, TRRUST, DoRothEA confidence A; PMID 9271374]
ELK1 (ETS domain-containing protein Elk-1) induces transcription of SRF [DoRothEA-reviews, ExTRI, FANTOM4, NTNU.Curated, RegNetwork, TRED, TRRUST, DoRothEA confidence A; PMID 15531578]
MECP2 (Methyl-CpG-binding protein 2) represses transcription of SRF [GOA; PMID 25722434]
MRTFA (Myocardin-related transcription factor A) induces transcription of SRF [TRRUST; PMID 14565952]
NR3C1 (Glucocorticoid receptor) represses transcription of SRF [TRRUST, DoRothEA confidence D; PMID 17016446]
SIRT1 (NAD-dependent protein deacetylase sirtuin-1) induces transcription of SRF [GOA; PMID 25526086]
TBX2 (T-box transcription factor TBX2) induces transcription of SRF [GEREDB, NTNU.Curated; PMID 15591049]
TBX5 (T-box transcription factor TBX5) induces transcription of SRF [ExTRI, GEREDB, NTNU.Curated; PMID 15591049]
TEAD1 (Transcriptional enhancer factor TEF-1) induces transcription of SRF [TRRUST, DoRothEA confidence D; PMID 24344135]
hsa-miR-122a;hsa-miR-122 targets the mRNA of SRF [miRTarBase; PMID 19726678]
hsa-miR-200a-3p targets the mRNA of SRF [miRTarBase; PMID 22907787]
hsa-miR-330-5p targets the mRNA of SRF [miRTarBase; PMID 31967986]
hsa-miR-423-5p targets the mRNA of SRF [miRTarBase; PMID 38790235]
hsa-miR-483-5p targets the mRNA of SRF [miRTarBase; PMID 21893058]
hsa-miR-9 targets the mRNA of SRF [miRTarBase; PMID 22907787]
Phosphorylation at Ser77 by CSNK2A1 [HPRD, KEA, PhosphoNetworks, PhosphoSite, SIGNOR, phosphoELM; PMID 1547771, 2046671, 92191991]
Phosphorylation at Ser79 by CSNK2A1 [HPRD, KEA, PhosphoSite, SIGNOR, phosphoELM; PMID 1547771, 2046671, 92191991]
Phosphorylation at Ser83 by CSNK2A1 [HPRD, KEA, PhosphoNetworks, PhosphoSite, RLIMS-P, SIGNOR, phosphoELM; PMID 1740119, 18669648, 2046671, 1547771, 92191991]
Phosphorylation at Ser85 by MAPKAPK2 [HPRD, KEA, PhosphoSite, phosphoELM; PMID 10318869, 11859076, 1547771, 92191991]; CSNK2A1 [HPRD, PhosphoNetworks, PhosphoSite, SIGNOR, phosphoELM; PMID 2046671]
Phosphorylation at Ser103 by MAPKAPK2 [HPRD, KEA, PhosphoSite, REACH, SIGNOR, Sparser, phosphoELM; PMID 10318869, 10753652, 12171911, 8413226, 21074607]; RPS6KA3 [HPRD, KEA, NCI-PID, PhosphoSite, phosphoELM; PMID 10318869, 10753652, 12171911, 17570479, 8413226]; RPS6KA2 [HPRD, KEA, PhosphoSite, Sparser, phosphoELM; PMID 10318869, 10753652, 12171911, 8413226, 32933333]; CAMK2A [HPRD, KEA, PhosphoSite, SIGNOR, phosphoELM; PMID 10318869, 10753652, 8413226, 12171911]; RPS6KA1 [HPRD, KEA, PhosphoSite, phosphoELM; PMID 10318869, 10753652, 8413226, 12171911]; RPS6KA5 [HPRD, PhosphoSite, phosphoELM]; RPS6KA4 [HPRD, PhosphoSite, phosphoELM]; RPS6KA6 [HPRD, PhosphoSite, phosphoELM]; RSKR [HPRD, PhosphoSite, phosphoELM]
Phosphorylation at Thr159 by PRKCA [KEA, PhosphoNetworks, PhosphoSite, REACH, SIGNOR, Sparser, phosphoELM; PMID 12809504, 19778940]; DMPK [PhosphoSite, REACH, SIGNOR, Sparser, phosphoELM; PMID 12809504, 19778940]; PRKG1 [PhosphoSite, SIGNOR, phosphoELM; PMID 12809504]; PRKACA [PhosphoSite, SIGNOR, phosphoELM; PMID 12809504]; CDC42BPG [PhosphoSite, phosphoELM]; ROCK2 [PhosphoSite, phosphoELM]; ROCK1 [PhosphoSite, phosphoELM]; CIT [PhosphoSite, phosphoELM]
Phosphorylation at Thr160 by PRKCD [REACH, RLIMS-P, SIGNOR, Sparser; PMID 15282327, 21777672, 26512955]; CAMK2A [HPRD, KEA, SIGNOR; PMID 10753652]
Phosphorylation at Ser162 by PRKCA [PhosphoNetworks, PhosphoSite, REACH, SIGNOR, Sparser; PMID 16537394, 19778940, 21777672]
Phosphorylation at Ser224 by GSK3B [PhosphoSite]
Phosphorylation at Ser435 by PRKDC [HPRD, KEA, PhosphoSite, SIGNOR, phosphoELM; PMID 8407951, 17570479]
Phosphorylation at Ser446 by PRKDC [HPRD, KEA, PhosphoSite, RLIMS-P, SIGNOR, phosphoELM; PMID 8407951, 17570479]
Binding partners, no direction known: ATF6 [HPRD, Lit-BM-17; PMID 9271374]; CEBPB [BioGRID, HINT, HPRD, Lit-BM-17; PMID 9032301, 10318842, 11500490]; CREBBP [CA1, Cui2007, HPRD, Lit-BM-17, Wang; PMID 9388250, 12622724]; CRIP2 [HPRD, SPIKE; PMID 12530967, 16713569]; ELK1 [BioGRID, Cui2007, HINT, HPRD, KEGG, Wang; PMID 9010223, 8083237, 10606656]; ELK4 [BioGRID, DIP, HINT, HPRD, KEGG, Lit-BM-17, Wang; PMID 11406578, 7854423, 11846562, 9271374, 17200232]; GTF2F1 [BioGRID, DIP, HINT, HPRD, Lit-BM-17; PMID 7854423, 8106390]; GTF2I [BioGRID, HPRD, InnateDB; PMID 9334314, 9584171, 12082086]; HNF4A [Cui2007, Wang]; MYOD1 [HPRD, Lit-BM-17, SPIKE; PMID 8617811]; MYOG [BioGRID, HINT, HPRD, Lit-BM-17, SPIKE; PMID 10082523, 8617811]; NCOA1 [HPRD, Lit-BM-17; PMID 9786846]; NCOR2 [HPRD, Lit-BM-17; PMID 10777532]; NFYA [HPRD, Lit-BM-17; PMID 10571058]; NKX2-5 [Cui2007, HPRD, Wang; PMID 8887666]; RASD1 [Cui2007, Wang]; RXRG [HPRD, Lit-BM-17; PMID 11641790]; SHB [Cui2007, Wang]; SRF [BioGRID, HINT, HPRD; PMID 2046671, 2108863, 11406578, 11846562, 7637780, 8083237]; SRFBP1 [HINT, HPRD; PMID 15492011, 8083237]; ST13 [Cui2007, Wang]; TEAD1 [HPRD, Lit-BM-17; PMID 11136726, 12061776]

Intercellular roles and location: intracellular